Ligand: talmapimod
Type: synthetic organic

Targets:
mitogen-activated protein kinase 11 [MAPK11] (inhibitor, inhibition; pIC50 7.0; human; PMID 20071169)
mitogen-activated protein kinase 14 [MAPK14] (inhibitor, inhibition; pIC50 8.1; human; PMID 20071169)